Organism: Mus musculus

Receptors in cell-cell communication lists:
- [this ligand] (Gap junction delta-2 protein): listed by NeuronChatDB; Gap-junction-protein

Ligand: Gjd2
Protein name: Gap junction delta-2 protein